Automatic matches of the figure's words to Homo sapiens gene names (unchecked): ERBB2, PAK1, RELB, FOS, CREB1, FOXA1, TLE3

Caption: Schematic diagram of a cross-regulation network between FOXA1 and the ErbB2 signaling pathway in ER-negative breast cancer. Red and black arrows denote stimulatory and inhibitory effects, respectively.
Paper: Cross-regulation between FOXA1 and ErbB2 Signaling in Estrogen Receptor-Negative Breast Cancer. Ali Naderi, et al. Neoplasia. 2012 Apr;14(4):283-296. PMC3349255, Figure 7
Pathway figure: Schematic diagram of a cross-regulation network between FOXA1 and the ErbB2 signaling pathway in ER-negative breast cancer
